UMP biosynthesis via de novo pathway in Porphyromonas gingivalis (strain ATCC BAA-308 / W83)

Class: Pyrimidine metabolism

Sub-pathway: (S)-dihydroorotate from bicarbonate
Step 2 of 3: Aspartate carbamoyltransferase catalytic subunit, gene pyrB (PG_0357), UniProt Q7MX58, EC 2.1.3.2
  carbamoyl phosphate + L-aspartate = N-carbamoyl-L-aspartate + phosphate + H(+) [RHEA:20013]
  Function: Catalyzes the condensation of carbamoyl phosphate and aspartate to form carbamoyl aspartate and inorganic phosphate, the committed step in the de novo pyrimidine nucleotide biosynthesis pathway.
  Evidence for the pathway: by sequence model

Sub-pathway: orotate from (S)-dihydroorotate (NAD(+) route)
Step 1 of 1: Dihydroorotate dehydrogenase B (NAD(+)), catalytic subunit, gene pyrD (PG_1065), UniProt Q7MVJ6, EC 1.3.1.14
  (S)-dihydroorotate + NAD(+) = orotate + NADH + H(+) [RHEA:13513]
  Cofactors: FMN
  Location: Cytoplasm

Sub-pathway: UMP from orotate
Step 1 of 2: Orotate phosphoribosyltransferase, gene pyrE (PG_1353), UniProt Q7MUX4, EC 2.4.2.10
  orotidine 5'-phosphate + diphosphate = orotate + 5-phospho-alpha-D-ribose 1-diphosphate [RHEA:10380]
  Cofactors: Mg(2+)
  Function: Catalyzes the transfer of a ribosyl phosphate group from 5-phosphoribose 1-diphosphate to orotate, leading to the formation of orotidine monophosphate (OMP).
  Evidence for the pathway: by sequence model
Step 2 of 2: Orotidine 5'-phosphate decarboxylase, gene pyrF (PG_0073), UniProt Q7MXT6, EC 4.1.1.23
  orotidine 5'-phosphate + H(+) = UMP + CO2 [RHEA:11596]
  Evidence for the pathway: by sequence model
